ahsa1a (ZFIN:ZDB-GENE-030131-1869)
GO-CAM causal activity model. Organism: Danio rerio.

Annotated activities:
- ahsa1a acts causally upstream of or within embryonic neurocranium morphogenesis [PMID 23720234]